Relations of Homo sapiens CDK11A in PhosphoSitePlus, through Pathway Commons

CDK11A controls phosphorylation of CDK11B [PMID 21078675]; SPDEF [PMID 26885618].